# (+)-(2S,3R,9R)-Pristinol
KEGG compound C21708
Also called: (1R,6R,9aS)-1,4,8,8-Tetramethyl-2,3,5,6,7,8,9,9a-octahydro-1H-cyclopenta[8]annulen-6-ol

Reactions:
- trans,trans-Farnesyl diphosphate + H2O <=> (+)-(2S,3R,9R)-Pristinol + Diphosphate (R11847, EC 4.2.3.182)
